RNA polymerase subunits
Organism: Homo sapiens
Source: HGNC, mainclass

Members (34):
1. CRCP, POLR1A, POLR1B, POLR1C, POLR1D, POLR1E, POLR1F, POLR1G, POLR1H, POLR2A, POLR2B, POLR2C, POLR2D, POLR2E, POLR2F, POLR2G, POLR2H, POLR2I, POLR2J, POLR2J2, POLR2J3, POLR2K, POLR2L, POLR2M, POLR3A, POLR3B, POLR3C, POLR3D, POLR3E, POLR3F, POLR3G, POLR3GL, POLR3H, POLR3K